Pathway figure: Depicting the proposed pathogenesis of MIS-C with COVID-19 (the proposed pathogenesis is a constellation of various hypotheses referred accordingly)
Paper: Systemic inflammatory syndrome in COVID-19–SISCoV study: systematic review and meta-analysis. Debjyoti Dhar, et al. Pediatr Res. 2021 May 18 ;91(6):1334-1349. PMC8128982, F4
Candidate Homo sapiens genes, from OCR of the figure and alias matching: TNF, IFNGR2, CD244, LAMP1, IRF3, CCL20, CCL28, MUC4, MUC15, PDC, MT-TA, P2RX4, ECE2, CLEC14A, VEGFA

Caption: a The early phase of SARS-CoV-2 infection is devoid of any immune response. As the disease progresses to the late phase, owing to its superantigenic property, the virus evades destruction by phagocytes. The mass proliferation of the virus subsequently triggers dysregulated activation of macrophages and initiates a hyperimmune response mediated by helper T cells. This subsequently leads to a tremendous efflux of IL-6, IL-1ß, IL-12, LAMP-1, IFNGR2, and CD244. The humoral response, mediated by the proliferation of B1 or B2 cells leads to the overproduction of antibodies (IgG, IgA, Anti-La, aminoacyl t-RNA synthetase). The antigen-antibody complexes, thus formed mediates a Type III hypersensitivity reaction resulting in further activation of mast cells, neutrophils, macrophages, secretion of CD54 (ICAM-1), CD64 (FcγR1), CD16+ monocytes, and activation of complement pathways. At the same time, there is a decrease in levels of CD56 bright and CD56 dim NK cells, pCDc, mDC1 and non-classical monocytes. The resultant inflammatory milieu causes protease-mediated endothelial, mesothelial, and epithelial inflammation with subsequent tissue damage leading to systemic symptoms. b Depicting the pathogenesis of the most commonly encountered organ systems involved in MIS-C. Gastrointestinal symptoms, attributed mostly to mucosal chemotaxis, are mediated by CCL20 and CCL28. This leads to elevation of the several inflammatory markers in blood like MUC4, MUC15, and FOLH1. Cardiac symptoms are attributed to inflammatory mediators of endothelial dysfunction such as P2RX4, ECE2, CLEC14A, and VEGFA. c Delineates the role of STING (stimulator of interferon gene) pathway. Transmembrane protein 173 (TMEM173), located in chromosome 5q31.2, a ~7-kb-long gene encodes the STING protein. STING can be activated by cytosolic DNA (damaged self-DNA) and RNA viruses leading to activation of NFκß, IRF-3, and subsequently overproduction of interferon ß and cytokines. This results in STING-associated vasculopathy with onset in infancy (SAVI) like manifestations characterized by fever, rash, pulmonitis, myositis, lymphopenia, inflammatory vasculopathy, and rarely acral necrosis. d Role of STING pathway in SARS-CoV pathogenesis in the early phase “During its early phase of SARS-CoV was shown to cause downregulation of the STING pathway through nsp3, nsp 16”. e While the role of the STING pathway in the early phase of SARS-CoV-2 infections remains unknown, COVID-19, in its late phase, leads to excessive upregulation of STING protein which results in massive stimulation of NF-κß and IRF-3, thereby causing a huge surge in the levels of interferon ß and cytokines. f The human tissues expressing STING protein include alveoli of the lung, endothelial cells, and spleen. g Depicts the various polymorphisms of TMEM173 gene.
